Mycolipenyl-CoA (cpd36333) in ModelSEED biochemistry

formula C47H79N7O17P3RS, charge -4; SMILES *CCCCCCCCCCCCCCCCC[C@H](C)C[C@H](C)/C=C(\C)C(=O)SCCNC(=O)CCNC(=O)[C@H](O)C(C)(C)COP(=O)([O-])OP(=O)([O-])OC[C@H]1O[C@@H](n2cnc3c(N)ncnc32)[C@H](O)[C@@H]1OP(=O)([O-])[O-]

Synonyms: a (2E,2S,4S,6S)-2,4,6-trimethyl-2-enoyl-CoA

MetaCyc Mycolipenyl-CoA

Formed in:
- O2 + Donor-H2 + Mycolipanoyl-CoA <=> 2 H2O + Acceptor + Mycolipenyl-CoA (rxn42161, EC 1.14.19.M9)
Consumed in:
- Mycolipenyl-CoA + CPD-18702 <=> CoA + CPD-18565 (rxn46966, EC 2.3.1.cy)